Organism: Homo sapiens
Source: miRTarBase
Content: experimentally tested microRNA to target interactions; genes are those of the organism named

Weak evidence from HITS-CLIP, PMID 19536157 (12):
- TMLHE (trimethyllysine hydroxylase, epsilon)
- PPIP5K2 (diphosphoinositol pentakisphosphate kinase 2)
- LAMTOR1 (late endosomal/lysosomal adaptor, MAPK and MTOR activator 1)
- WTIP (WT1 interacting protein)
- PKIA (cAMP-dependent protein kinase inhibitor alpha)
- G2E3 (G2/M-phase specific E3 ubiquitin protein ligase)
- ZNF460 (zinc finger protein 460)
- DGKE (diacylglycerol kinase epsilon)
- CCBE1 (collagen and calcium binding EGF domains 1)
- SNX12 (sorting nexin 12)
- CKS2 (CDC28 protein kinase regulatory subunit 2)
- ZNF749 (zinc finger protein 749)

Weak evidence from HITS-CLIP, PMID 21572407 (1):
- MRPS10 (mitochondrial ribosomal protein S10)

Weak evidence from HITS-CLIP, PMID 23313552 (20):
- ZNF574 (zinc finger protein 574)
- HHIP (hedgehog interacting protein)
- TJP1 (tight junction protein 1)
- NHLRC2 (NHL repeat containing 2)
- RSRC1 (arginine and serine rich coiled-coil 1)
- RPL10A (ribosomal protein L10a)
- TRIM45 (tripartite motif containing 45)
- ELAPOR1 (endosome-lysosome associated apoptosis and autophagy regulator 1)
- TOR1AIP2 (torsin 1A interacting protein 2)
- KCNJ15 (potassium inwardly rectifying channel subfamily J member 15)
- SOAT1 (sterol O-acyltransferase 1)
- MRO (maestro)
- ZFHX3 (zinc finger homeobox 3)
- DGS2 (DiGeorge syndrome/velocardiofacial syndrome complex 2)
- XRN2 (5'-3' exoribonuclease 2)
- MAP3K1 (mitogen-activated protein kinase kinase kinase 1)
- SCIMP (SLP adaptor and CSK interacting membrane protein)
- HYCC2 (hyccin PI4KA lipid kinase complex subunit 2)
- LONRF3 (LON peptidase N-terminal domain and ring finger 3)
- SEMA4D (semaphorin 4D)

Weak evidence from HITS-CLIP, PMID 23824327 (80):
PPP2R5E, SPATS2L, ETV3, SERBP1, SYT2, ASH1L, ASAP2, ESR1, ZNF280B, CD59, KDM5A, ZNF581, STX4, INTU, SUB1, PNRC1, NUDT21, ZNF608, SIX4, CDKL2, OXSR1, PLXNA4, ATF6B, HINT1, GRIK4,
ZIC2, PGM2, ADAM17, LMBR1, RNF2, FUNDC2, PDCD4, TRMT9B, CDC14B, CCDC158, NUDCD3, PKN2, TCF24, ZNF99, LIMD1, SLC25A11, GBP6, GIN1, SLCO3A1, VDR, ANAPC16, UFM1, CLN8, ZYG11B, BTBD3,
NHSL1, CTDSPL2, ZNF566, ZBTB10, FAXC, AMPD3, KCNK10, GGCX, MICA, ZNF583, PDGFRA, LNPK, MEF2C, PSPC1, ARLN, VCAM1, CTNNA3, GMPR, FDX1, IGF2BP1, XKR6, ENAH, IFT56, CLNK, EMP2,
UNC93A, CD300LD-AS1, CXCR5, CCDC117, RESF1

Weak evidence from HITS-CLIP, PMID 24906430 (2):
- ZRANB1 (zinc finger RANBP2-type containing 1)
- ATP9A (ATPase phospholipid transporting 9A)

Weak evidence from HITS-CLIP, PMID 27418678 (6):
GNPTAB, IGSF9, KIF1B, KLHDC10, MAPKAPK5, ZNF607

Weak evidence from PAR-CLIP, PMID 20371350 (21):
TENT4A, KHSRP, ARID1A, GRB2, MTMR3, DDX21, MKNK2, TMEM64, MPZL1, ATF7IP, NRBF2, PHF19, TGFBR3, DEPDC1B, OTUD4, PSAT1, GSKIP, EIF2S2, RPS16, SKI, HOXA9

Weak evidence from PAR-CLIP, PMID 21572407 (31):
ALG1 ARF1 ARK2N CBFB CNIH1 DAZAP1 DYNC1LI2 FHIP2A GPC4 GTF2B LLGL2 MFAP3 MOB1B MTF2 PDZD8 RAB5IF RECK RGPD4 SLC25A43 SLC35D1 SNCB SPC25 SPPL3 SYNCRIP TM7SF3
TSPAN3 TVP23C VEZF1 YY2 ZNF829 ZSCAN12

Weak evidence from PAR-CLIP, PMID 22012620 (20):
CABLES1, COL4A3, ELK3, ERI1, FANCC, FBLN2, HAS3, ICOSLG, MGARP, MKRN3, PTBP3, RASGEF1A, SAR1B, SEMA4F, TBC1D22B, TMEM18, TRIM72, TRUB1, ZNF100, ZNF81

Weak evidence from PAR-CLIP, PMID 22100165 (39):
ABHD2, ACSL3, ADAMTS5, CCDC9B, CD1D, CHMP1B, COA8, CRNKL1, DENND4C, DNAAF3, EXD2, EXOC2, FOXN2, FRMD5, GABRB3, GJD3, GPC5, GSR, HAUS6, HSBP1, HSPA14, ILDR1, IMP3, LMAN1, MTPAP,
P2RY10, PALM2AKAP2, PGK1, PTPRG, RABIF, RCC2, SNAI2, ST6GAL2, TEX55, TMCC3, TNFAIP3, TNFSF15, ZC3HAV1L, ZNF207

Weak evidence from PAR-CLIP, PMID 22291592 (1):
ZNF652

Weak evidence from PAR-CLIP, PMID 23446348 (17):
- ZNF620 (zinc finger protein 620)
- NHLRC3 (NHL repeat containing 3)
- HES7 (hes family bHLH transcription factor 7)
- AMER1 (APC membrane recruitment protein 1)
- MRGBP (MRG domain binding protein)
- RARB (retinoic acid receptor beta)
- FBXL13 (F-box and leucine rich repeat protein 13)
- ID4 (inhibitor of DNA binding 4)
- MYO6 (myosin VI)
- EIF1AX (eukaryotic translation initiation factor 1A X-linked)
- SSU72 (SSU72 homolog, RNA polymerase II CTD phosphatase)
- YES1 (YES proto-oncogene 1, Src family tyrosine kinase)
- MYBPC1 (myosin binding protein C1)
- PURA (purine rich element binding protein A)
- BCAT1 (branched chain amino acid transaminase 1)
- HMGN2 (high mobility group nucleosomal binding domain 2)
- PSMA2 (proteasome 20S subunit alpha 2)

Weak evidence from PAR-CLIP, PMID 23592263 (21):
- ABCE1 (ATP binding cassette subfamily E member 1)
- BMAL1 (basic helix-loop-helix ARNT like 1)
- CDKN1B (cyclin dependent kinase inhibitor 1B)
- FEM1C (fem-1 homolog C)
- GRK2 (G protein-coupled receptor kinase 2)
- HSPA5 (heat shock protein family A (Hsp70) member 5)
- IER2 (immediate early response 2)
- IGF2BP3 (insulin like growth factor 2 mRNA binding protein 3)
- KANSL1 (KAT8 regulatory NSL complex subunit 1)
- M6PR (mannose-6-phosphate receptor, cation dependent)
- NEK7 (NIMA related kinase 7)
- POGK (pogo transposable element derived with KRAB domain)
- RHOB (ras homolog family member B)
- SKIL (SKI like proto-oncogene)
- SLC71A2 (solute carrier family 71 member 2)
- SOX4 (SRY-box transcription factor 4)
- SUZ12 (SUZ12 polycomb repressive complex 2 subunit)
- TM9SF3 (transmembrane 9 superfamily member 3)
- TSC22D2 (TSC22 domain family member 2)
- UGCG (UDP-glucose ceramide glucosyltransferase)
- WEE1 (WEE1 G2 checkpoint kinase)

Weak evidence from PAR-CLIP, PMID 24398324 (3):
CELSR3, HSPA1B, KRAS

Weak evidence from PAR-CLIP, PMID 26701625 (5):
SLC16A1, PHF12, HMGB1, HMGA2, GATM

Weak evidence from PAR-CLIP, PMID 27292025 (12):
TRIM35, HCFC1, RIMS4, PHB2, IL6R, PF4, PHAF1, CAPZA1, SUGT1, PTPRB, CAMLG, CNNM3

microRNA: hsa-miR-548am-3p
